Pygl (liver glycogen phosphorylase)
Mus musculus, PhosphoSitePlus regulatory sites

Protein type: Carbohydrate Metabolism - starch and sucrose; EC 2.4.1.1; Transferase
UniProt: Q9ET01

Modified sites with a known effect (2):
- K470 acetylation: IVKTQVFkDFSELEP | domain Phosphorylase | function: enzymatic activity, inhibited; phosphorylation | protein binding: PPP1CA (induced) | note: acetylation enhances its interaction with the PPP1CA substrate-targeting PL, promoting PYGL dephosphorylation | PMID 22225877
- K796 acetylation: SQLYMNQkAWNTMVL | domain Phosphorylase | function: enzymatic activity, inhibited; phosphorylation | protein binding: PPP1CA (induced) | note: acetylation enhances its interaction with the PPP1CA substrate-targeting PL, promoting PYGL dephosphorylation | PMID 22225877
